Pathway: ommochrome biosynthesis
Organism: Drosophila mojavensis (Fruit fly)

Class: Pigment biosynthesis

Member: Tryptophan 2,3-dioxygenase, gene v, UniProt B4L629, EC 1.13.11.11
  L-tryptophan + O2 = N-formyl-L-kynurenine [RHEA:24536]
  Cofactors: heme
  Function: Heme-dependent dioxygenase that catalyzes the oxidative cleavage of the L-tryptophan (L-Trp) pyrrole ring and converts L-tryptophan to N-formyl-L-kynurenine. Catalyzes the oxidative cleavage of the indole moiety.
  Evidence for the pathway: by sequence model
